A drug

Properties
  Formula: C43H67FN2O4S. CH4SO3
  Exact mass: 822.4687
  Mol weight: 823.18

Efficacy
  Antiviral, Maturation inhibitor

Targets
  HIV gag

Pathways of the targets
  Viral genome structure (ko03230)
  Viral life cycle - HIV-1 (ko03250)
  Virion - Human immunodeficiency virus (ko03260)

This drug is Fipravirimat mesylate (USAN).
KEGG drug D12535

Classification
  Antimicrobials > Antivirals > Virus maturation inhibitor > HIV maturation inhibitor

Comment
  Treatment of human immunodeficiency virus (HIV) infection
  Chemical structure group: DG03256

Cross-references
  CAS: 2442512-13-0
  PubChem: 497620948
